Organism: Salmonella agona (strain SL483)

Sub-pathway: L-lactaldehyde and glycerone phosphate from L-fucose
Step 1 of 3: L-fucose isomerase, gene fucI (SeAg_B3121), UniProt B5F4S3, EC 5.3.1.25
  L-fucose = L-fuculose [RHEA:17233]
  Cofactors: Mn(2+)
  Location: Cytoplasm
  Evidence for the pathway: by sequence model

Pathway: L-fucose degradation (carbohydrate degradation) in Salmonella agona (strain SL483).
